MNXR148131: GDP-6-deoxy-D-talose:NAD+ 4-oxidoreductase

Reaction: NADH + GDP-4-dehydro-alpha-D-rhamnose + H(+) = GDP-6-deoxy-alpha-D-talose + NAD(+)
Mass and charge balanced.
EC numbers: 1.1.1.135 (GDP-6-deoxy-D-talose 4-dehydrogenase); 1.1.1.187 (GDP-4-dehydro-D-rhamnose reductase)

The same reaction in each source database:
- KEGG R03396 (GDP-6-deoxy-D-talose:NAD+ 4-oxidoreductase): GDP-6-deoxy-D-talose + NAD+ <=> GDP-4-dehydro-6-deoxy-D-mannose + NADH + H+
- Rhea 10728: GDP-6-deoxy-alpha-D-talose + NAD(+) = GDP-4-dehydro-alpha-D-rhamnose + NADH + H(+)
- ModelSEED rxn02437 (GDP-6-deoxy-D-talose:NAD+ 4-oxidoreductase; GDP-6-deoxy-D-talose 4-dehydrogenase; GDP-6-deoxy-D-talose:NAD(P)+ 4-oxidoreductase; R03396; guanosine diphospho-6-deoxy-D-talose dehydrogenase): NAD + GDP-6-deoxy-D-talose = NADH + H+ + GDP-4-dehydro-D-rhamnose
